SoxY-S-S-Thiocysteine (cpd36664) in ModelSEED biochemistry

formula C3H6NOR2S3, charge 1; SMILES *[NH2+][C@@H](CSSS)C(*)=O

Synonyms: 3-trisulfanyl-L-alanine residue; a [SoxY protein]-S-disulfanyl-L-cysteine; an S-disulfanyl-L-cysteine residue

MetaCyc SoxY-S-S-Thiocysteine; ChEBI 139319

Formed in:
- H2O + SoxY-Thiocysteine-S-Sulfate <=> Sulfate + H+ + SoxY-S-S-Thiocysteine (rxn47973)
Consumed in:
- 3 H2O + 6 Cytochromes-C-Oxidized + SoxY-S-S-Thiocysteine <=> 7 H+ + 6 Cytochromes-C-Reduced + SoxY-Thiocysteine-Sulfate (rxn41674, EC 1.8.2.6)